MRPL6 (SGD:S000001190)
Organism: Saccharomyces cerevisiae S288C
Type: Gene Ontology causal activity model

Annotated activities:
- MRPL6 acts in mitochondrial translation [curator inference: PMID 12392552]
- MRPL6 has structural constituent of ribosome [direct assay: PMID 9151978]
Other statements:
- MRPL6 (located in mitochondrion) [high throughput direct assay: PMID 24769239]
- MRPL6 (part of mitochondrial large ribosomal subunit) [direct assay: PMID 9151978]